EC 1.1.1.B67: hyoscyamine dehydrogenase (BRENDA)
Reaction: hyoscyamine + NADP+ = hyoscyamine aldehyde + NADPH + H+
Class: Oxidoreductases > Acting on the CH-OH group of donors > With NAD+ or NADP+ as acceptor
Synonyms: AbHDH, HDH